# 6-(1,2,3,4-Tetrahydro-6-hydroxy-2-naphthyl)-2(1H)-pyridone
KEGG compound C14902

Properties:
- Formula: C15H15NO2
- Exact mass: 241.1103
- Mol weight: 241.28

Cross-references:
- PubChem: 17395900
- ChEBI: 79428
- NIKKAJI: J2.790.411D
